SEED subsystem: tRNA aminoacylation, Arg

Arg:
Cytoplasmic and mitochondrial differentiation seems to have occured multiple times.

Asparaginyl-tRNA synthetase-related protein (transfer from Gram-+ to fish)
Asparagine--tRNA ligase related protein